Relations of Homo sapiens INPP5B in Recon X, through Pathway Commons
Pathway Commons derived these pairs by rule from the database's reactions. Any PMIDs belong to those reactions, and may not test the pair.

INPP5B catalyses a step that follows the step catalysed by HCST [PMID 2174051, 7624799, 7713498, 8246984, 9113989, 10358929 and 2 more]; ITPKA [PMID 1654894, 1718960, 2906139, 7721860, 7761412, 8006039 and 17 more]; ITPKC [PMID 1654894, 1718960, 2906139, 7721860, 7761412, 8006039 and 16 more]; PI4K2A [PMID 7721860, 7761412, 9211928, 9367159, 10358929, 10764818 and 1 more]; PI4KB [PMID 7721860, 7761412, 9211928, 9367159, 10358929, 10764818 and 1 more]; PIK3CA [PMID 1718960, 2174051, 7624799, 7713498, 8246984, 9113989 and 4 more]; PIK3CB [PMID 1718960, 2174051, 7624799, 7713498, 8246984, 9113989 and 5 more]; PIK3CD [PMID 1718960, 2174051, 7624799, 7713498, 8246984, 9113989 and 3 more]; PIK3CG [PMID 1718960, 2174051, 7624799, 7713498, 8246984, 9113989 and 4 more]; PIK3R1 [PMID 1718960, 2174051, 7624799, 7713498, 8246984, 9113989 and 4 more]; PIK3R2 [PMID 1718960, 2174051, 7624799, 7713498, 8246984, 9113989 and 3 more]; PIK3R3 [PMID 1718960, 2174051, 7624799, 7713498, 8246984, 9113989 and 5 more]; PIK3R5 [PMID 1718960, 2174051, 7624799, 7713498, 8246984, 9113989 and 3 more]; PLCB3 [PMID 1333955, 1374290, 1376928, 1599430, 1644792, 1705565 and 55 more]; PLCB4 [PMID 1333955, 1644792, 1718960, 2167438, 2550068, 2841328 and 47 more]; PLCD1 [PMID 1333955, 1644792, 1718960, 2167438, 2550068, 2841328 and 44 more]; PLCD3 [PMID 1333955, 1644792, 1718960, 2167438, 2550068, 2841328 and 43 more]; PLCD4 [PMID 1644792, 1718960, 2167438, 2906139, 7607669, 7612006 and 32 more]; PLCE1 [PMID 1333955, 1644792, 1718960, 2167438, 2550068, 2841328 and 43 more]; PLCG1 [PMID 1333955, 1644792, 1718960, 2167438, 2550068, 2841328 and 47 more]; PLCG2 [PMID 1333955, 1374290, 1376928, 1599430, 1644792, 1705565 and 56 more]; PLCH1 [PMID 1333955, 1644792, 1718960, 2167438, 2550068, 2841328 and 43 more]; PLCH2 [PMID 1333955, 1644792, 1718960, 2167438, 2550068, 2841328 and 43 more]; PLCL1 [PMID 1644792, 2167438, 2906139, 7607669, 7612006, 7633416 and 27 more]; PLCXD2 [PMID 1644792, 2167438, 2906139, 7607669, 7612006, 7633416 and 27 more].
INPP5B catalyses a step that follows the step catalysed by PLCZ1 [PMID 1333955, 1644792, 1718960, 2167438, 2550068, 2841328 and 43 more].
INPP5B catalyses a step that precedes the step catalysed by HCST [PMID 7624799, 7713498, 7721860, 7761412, 8246984, 9113989 and 5 more]; INPP1 [PMID 1718960, 2906139, 7721860, 7761412, 8006039, 8013665 and 14 more]; PIK3C2A [PMID 1718960, 7624799, 7713498, 7721860, 7761412, 8246984 and 6 more]; PIK3C2B [PMID 1718960, 7624799, 7713498, 7721860, 7761412, 8246984 and 6 more]; PIK3C2G [PMID 1718960, 7624799, 7713498, 7721860, 7761412, 8246984 and 7 more]; PIK3CA [PMID 7624799, 7713498, 7721860, 7761412, 8246984, 9113989 and 5 more]; PIK3CB [PMID 7624799, 7713498, 7721860, 7761412, 8246984, 9113989 and 5 more]; PIK3CD [PMID 7624799, 7713498, 7721860, 7761412, 8246984, 9113989 and 5 more]; PIK3CG [PMID 7624799, 7713498, 7721860, 7761412, 8246984, 9113989 and 5 more]; PIK3R1 [PMID 7624799, 7713498, 7721860, 7761412, 8246984, 9113989 and 5 more]; PIK3R2 [PMID 7624799, 7713498, 7721860, 7761412, 8246984, 9113989 and 5 more]; PIK3R3 [PMID 7624799, 7713498, 7721860, 7761412, 8246984, 9113989 and 5 more]; PIK3R5 [PMID 1718960, 7624799, 7713498, 7721860, 7761412, 8246984 and 6 more]; PLCB3 [PMID 1644792, 1718960, 2167438, 7607669, 7612006, 7633416 and 21 more]; PLCB4 [PMID 1644792, 1718960, 2167438, 7607669, 7612006, 7633416 and 21 more]; PLCD1 [PMID 1644792, 2167438, 7607669, 7612006, 7633416, 7721860 and 20 more]; PLCD3 [PMID 1644792, 2167438, 7607669, 7612006, 7633416, 7721860 and 20 more]; PLCD4 [PMID 1644792, 2167438, 7607669, 7612006, 7633416, 7721860 and 20 more]; PLCE1 [PMID 1644792, 2167438, 7607669, 7612006, 7633416, 7721860 and 20 more]; PLCG1 [PMID 1644792, 1718960, 2167438, 7607669, 7612006, 7633416 and 21 more]; PLCG2 [PMID 1644792, 2167438, 7607669, 7612006, 7633416, 7721860 and 20 more]; PLCH1 [PMID 1644792, 2167438, 7607669, 7612006, 7633416, 7721860 and 20 more]; PLCH2 [PMID 1644792, 1718960, 2167438, 7607669, 7612006, 7633416 and 21 more]; PLCL1 [PMID 1644792, 2167438, 7607669, 7612006, 7633416, 7721860 and 20 more]; PLCXD2 [PMID 1644792, 2167438, 7607669, 7612006, 7633416, 7721860 and 20 more].
INPP5B catalyses a step that precedes the step catalysed by PLCZ1 [PMID 1644792, 2167438, 7607669, 7612006, 7633416, 7721860 and 20 more].
INPP5B controls consumption of 1-phosphatidyl-1D-myo-inositol 3,4,5-trisphosphate(7-) [PMID 10358929]; 1-phosphatidyl-1D-myo-inositol 4,5-bisphosphate [PMID 1718960, 7721860, 7761412, 10764818, 12915445]; 1D-myo-inositol 1,3,4,5-tetrakisphosphate(8-) [PMID 1718960, 2906139, 7721860, 7761412, 8006039, 8013665 and 13 more]; 1D-myo-inositol 1,4,5-trisphosphate(6-) [PMID 1718960, 2906139, 7721860, 7761412, 8006039, 8013665 and 9 more].
INPP5B controls production of 1-phosphatidyl-1D-myo-inositol 3,4-bisphosphate(5-) [PMID 10358929]; 1-phosphatidyl-1D-myo-inositol 4-phosphate(3-) [PMID 7721860, 7761412, 10764818, 12915445]; 1D-myo-inositol 1,3,4-trisphosphate(6-) [PMID 1718960, 2906139, 7721860, 7761412, 8006039, 8013665 and 13 more]; 1D-myo-inositol 1,4-bisphosphate(4-) [PMID 1718960, 2906139, 7721860, 8006039, 8013665, 8530088 and 6 more].